Disease: Neurodevelopmental disorder with variable familial hypercholanemia
KEGG disease H02838
Category: Congenital malformation

Neurodevelopmental disorder with variable familial hypercholanemia (NEDFHCA) is a novel syndrome caused by mutations in WDR83OS. Clinical features include neurodevelopmental disorder, facial dysmorphism, intractable itching, and elevated bile acids. WDR83OS encodes the protein Asterix, which heterodimerizes with CCDC47 to form the PAT (protein associated with ER translocon) complex.

## Genes
WDR83OS (WD repeat domain 83 opposite strand)

## Classification
Human diseases in ICD-11 classification > 20 Developmental anomalies > LD90  Conditions with disorders of intellectual development as a relevant clinical feature

## Cross-references
ICD-11: LD90.Y
OMIM: 621016

## References
Barish S et al. Homozygous variants in WDR83OS lead to a neurodevelopmental disorder with hypercholanemia. Am J Hum Genet 111:2566-2581 (2024) doi:10.1016/j.ajhg.2024.10.002
